Proposed signaling pathway activated by Mito-Met and other metformin analogs
Teaching the basics of repurposing mitochondria-targeted drugs: From Parkinson's disease to cancer and back to Parkinson's disease. Balaraman Kalyanaraman. Redox Biol. 2020 Sep;36:101665. PMC7426584, F10

The proposed signaling pathway activated by Mito-Met and other metformin analogs. As shown, Mito-Met activated AMPK phosphorylation via inhibition of mitochondrial complex I and ROS generation. Reprinted from Cheng G, Zielonka J, Ouari O et al. Mitochondria-Targeted Analogs of Metformin Exhibit Enhanced Antiproliferative and Radiosensitizing Effects in Pancreatic Cancer Cells. Cancer Res. 2016 Jul 1; 76 (13):3904–15.

Automatic matches of the figure's words to Homo sapiens gene names (unchecked): MFAP1, PRKAG2, PRKAA1, PRKAA2, PRKAB1, PRKAB2, PRKAG1, PRKAG3
